ACOT11 (Homo sapiens): relations recorded in Comparative Toxicogenomics Database
Pathway Commons computed the links between genes from records about chemicals. Many just mean that two genes share a chemical or a treatment in the cited papers.

ACOT11 has its expression controlled by INS [PMID 28628672]; TGFB1 [PMID 30165855].
ACOT11 is affected by 17beta-estradiol [PMID 30165855]; 3-isobutyl-1-methyl-7H-xanthine [PMID 28628672]; Aflatoxin B2 alpha [PMID 30157460]; CGP 52608 [PMID 28238834]; N(alpha)-methyl-L-tryptophan [PMID 31054353]; O-methyleugenol [PMID 32234424]; aflatoxin B1 [PMID 21641981, 27153756, 30157460]; all-trans-retinoic acid [PMID 23724009, 23830798]; atrazine [PMID 22378314]; benzo[a]pyrene [PMID 20064835, 22228805, 22316170, 26238291, 32234424]; benzo[a]pyrene diol epoxide I [PMID 26238291]; benzo[e]pyrene [PMID 30157460]; bisphenol A [PMID 31601247]; bisphenol F [PMID 28628672]; calcitriol [PMID 21592394]; copper(II) sulfate [PMID 19549813]; dexamethasone [PMID 28628672]; disodium selenite [PMID 18175754]; doxorubicin [PMID 29803840]; fonofos [PMID 22847954]; fulvestrant [PMID 31601247]; hydrogen peroxide [PMID 20044591]; indometacin [PMID 28628672]; leflunomide [PMID 28988120]; methapyrilene [PMID 30157460].
ACOT11 is affected by parathion [PMID 22847954]; sodium arsenite [PMID 34032870]; tebuconazole [PMID 30458266]; terbufos [PMID 22847954]; testosterone [PMID 21592394]; tris(2-butoxyethyl) phosphate [PMID 29024780]; urethane [PMID 28818685].
ACOT11 is in a complex with RORA.